A human signalling or metabolic network element (an asterisk marks a variant)

## Definition
Progesterone -- CYP17A1 >> CYP21A2* // CYP11B1/2 -> Cortisol -- HSD11B2 -> Cortisone

## Steps
(1) Progesterone is processed by CYP17A1.
(2) The mutant CYP21A2* fails to act on the product of CYP17A1, so the route does not go on to CYP11B1/2 (CYP11B1, CYP11B2).
(3) Downstream of the block: CYP11B1/2 leads to Cortisol.
(4) Downstream of the block: Cortisol is converted or moved to Cortisone by HSD11B2.

## Variants
1589v1 (CYP21A2*)  CYP21A2 deficiency

## Metabolites
Progesterone (C00410)
Cortisol (C00735)
Cortisone (C00762)

## Genes
CYP17A1; cytochrome P450 family 17 subfamily A member 1 (GeneID 1586)
CYP21A2; cytochrome P450 family 21 subfamily A member 2 (GeneID 1589)
CYP11B1; cytochrome P450 family 11 subfamily B member 1 (GeneID 1584)
CYP11B2; cytochrome P450 family 11 subfamily B member 2 (GeneID 1585)
HSD11B2; hydroxysteroid 11-beta dehydrogenase 2 (GeneID 3291)

The network described above: CYP21A2 deficiency in steroid hormone biosynthesis
KEGG network element N00761, Homo sapiens
Type: Variant

## Network maps
Steroid hormone biosynthesis (nt06019)

## Diseases
Congenital adrenal hyperplasia (H00216)

## References
New MI et al. Genotype-phenotype correlation in 1,507 families with congenital adrenal hyperplasia owing to 21-hydroxylase deficiency. Proc Natl Acad Sci U S A 110:2611-6 (2013) doi:10.1073/pnas.1300057110
